Organism: Homo sapiens
Source: CORUM
Purification: affinity chromatography technology
Reference: PMID 7969176

Subunits (4):
- CCNA1 (cyclin A1): Cyclin-A1
- CDK2 (cyclin dependent kinase 2): Cyclin-dependent kinase 2
- TFDP1 (transcription factor Dp-1): Transcription factor Dp-1
- E2F1 (E2F transcription factor 1): Transcription factor E2F1

Complex: E2F-1-DP-1-cyclinA-CDK2 complex
Functions: DNA binding; regulation of DNA-templated transcription
